# Zalospirone
Type: chemical
Organism: Homo sapiens
Identifier: CID:163925

Targets:
- Zalospirone (chemical) up-regulates the activity of HTR1A by chemical activation. PMID 9760039